MNXR151505: Cystathionine L-homocysteine-lyase (deaminating)

Reaction: L-homocysteine (MNXM123) + pyruvate (MNXM23) + NH4(+) (MNXM729302) = D-cystathionine (MNXM729663) + H2O (WATER)
Mass and charge balanced.
Compounds:
- L-homocysteine (MNXM123; chebi:58199), C4H9NO2S, charge 0, SMILES [NH3+][C@@H](CCS)C(=O)[O-]
- pyruvate (MNXM23; chebi:15361), C3H3O3, charge -1, SMILES CC(=O)C(=O)[O-]
- NH4(+) (MNXM729302; chebi:28938), H4N, charge 1, SMILES [H][N+]([H])([H])[H]
- D-cystathionine (MNXM729663; metacycM:CPD0-1563), C7H14N2O4S, charge 0, SMILES [NH3+][C@H](CCSC[C@@H]([NH3+])C(=O)[O-])C(=O)[O-]
- H2O (WATER; mnx:WATER), H2O, charge 0, SMILES [H]O[H]
EC numbers: 4.4.1.8 (Transferred entry: 4.4.1.13)

The same reaction in each source database:
- ModelSEED rxn00950 (Cystathionine L-homocysteine-lyase (deaminating); Cystathionine beta-lyase; L-Cystathionine L-homocysteine-lyase (deaminating); R01285): H2O + Cystathionine = NH3 + Pyruvate + Homocysteine
- ModelSEED rxn33157 (Cystathionine beta-lyase; Cystathionine L-homocysteine-lyase (deaminating); L-Cystathionine L-homocysteine-lyase (deaminating); rxn229_p): H2O + Cystathionine = NH3 + Pyruvate + Homocysteine
- ModelSEED rxn33983 (Cystathionine-beta-lyase; JM_Cre_361): H2O + Cystathionine = NH3 + Pyruvate + Homocysteine
